Pathway figure: MiR-93 activates the PI3K/Akt pathway by targeting LKB1/PTEN/p21
Paper: MiR-93 Promotes Tumorigenesis and Metastasis of Non-Small Cell Lung Cancer Cells by Activating the PI3K/Akt Pathway via Inhibition of LKB1/PTEN/CDKN1A. Chunmei Li, et al. J Cancer. 2017;8(5):870-879. PMC5381176, F8
Possible Homo sapiens genes, matched automatically to the figure's text: EGFR, PTEN, PDK1, TSC2, TSC1, MTOR

Caption: MiR-93 activates the PI3K/Akt pathway by targeting LKB1/PTEN/p21. This schematic figure represents the mechanism whereby miR-93 activates the PI3K/Akt pathway. MiR-93 binds directly binds to the 3′-UTRs of LBK1, PTEN, and CDKN1A.
